Organism: Homo sapiens
Source: CollecTRI
Content: signed transcription factor to target gene interactions collected from curated and text-mined resources

Activated targets (3):
- ADRA1D (adrenoceptor alpha 1D): ExTRI (sign from the factor's usual mode); PMID 16166646
- GATA4 (GATA binding protein 4): GEREDB; PMID 16166646
- NPPA (natriuretic peptide A): ExTRI, GEREDB; PMID 16166646

Transcription factor: ZNF260 (zinc finger protein 260)
